Possible Homo sapiens genes, matched automatically to the figure's text: TNF, TOE1, SET, PIK3R1, JUN, IFNG, HSP90AA1, RORA, CXCR4, CXCL2, CXCR2, CXCL8, CCR1, CXCR1, SOCS3, HIF1A, SOCS1, PDGFRB

Caption: Gene function network revealed a core role of the AP-1 linked signaling pathways during the recovery of COVID-19. a A network showing the relationship between genes and enriched KEGG pathway. The genes displayed are selected from the DEGs and the genes regulated by DEmiRNAs or DElncRNAs with a more significant differential expression and a higher connectivity. The color maps the linear regression slope of Log2 fold change of a gene. The size of the circle is proportional to the number of genes enriched in a KEGG pathway. b A KEGG graph showing the interactions of genes involved in the TNF signaling pathway. The color indicates linear regression slope of Log2 fold change of a gene. c A protein–protein interaction network (PPI) showing the interactions between genes and non-coding RNA. The genes displayed are selected from the top hub genes with the most significant differential expression. d A line graph showing the expression profiles of the main hub genes during COVID-19 recovery. The color indicates samples with different clinical types. T, treatment stage; C, convalescence stage; R, rehabilitation stage. The data are shown as mean ± SD
Paper: Longitudinal transcriptome analyses show robust T cell immunity during recovery from COVID-19. Hong-Yi Zheng, et al. Signal Transduct Target Ther. 2020;5:294. PMC7758413, Fig. 5
Pathway figure: Gene function network revealed a core role of the AP-1 linked signaling pathways during the recovery of COVID-19
